MNXR202692: reaction in the MetaNetX namespace

Reaction: (9Z)-octadecenoyl-CoA + 1-dodecanoylglycerol = 1-dodecanoyl-3-(9Z-octadecenoyl)-glycerol + CoA
Mass and charge balanced.
Compounds:
- (9Z)-octadecenoyl-CoA (MNXM1364155; chebi:57387), C39H64N7O17P3S, charge -4, SMILES CCCCCCCC/C=C\CCCCCCCC(=O)SCCNC(=O)CCNC(=O)[C@H](O)C(C)(C)COP(=O)([O-])OP(=O)([O-])OC[C@H]1O[C@@H](N2C=NC3=C2N=CN=C3N)[C@H](O)[C@@H]1OP(=O)([O-])[O-]
- 1-dodecanoylglycerol (MNXM146043; chebi:75539), C15H30O4, charge 0, SMILES CCCCCCCCCCCC(=O)OCC(O)CO
- 1-dodecanoyl-3-(9Z-octadecenoyl)-glycerol (MNXM1379869; chebi:197406), C33H62O5, charge 0, SMILES CCCCCCCC/C=C\CCCCCCCC(=O)OCC(O)COC(=O)CCCCCCCCCCC
- CoA (MNXM727276; chebi:57287), C21H32N7O16P3S, charge -4, SMILES CC(C)(COP(=O)([O-])OP(=O)([O-])OC[C@H]1O[C@@H](N2C=NC3=C2N=CN=C3N)[C@H](O)[C@@H]1OP(=O)([O-])[O-])[C@@H](O)C(=O)NCCC(=O)NCCS

The same reaction in each source database:
- Rhea 77587: 1-dodecanoylglycerol + (9Z)-octadecenoyl-CoA = 1-dodecanoyl-3-(9Z-octadecenoyl)-glycerol + CoA
